Reaction: 1,2-Diacyl-3-O-galactosyl-sn-glycerol(20:5(5Z,8Z,11Z,14Z,17Z)/16:3(6Z,9Z,12Z)) (MNXM1093380) + 2 a reduced ferredoxin [iron-sulfur] cluster (MNXM169) + O2 (MNXM735438) = 1,2-Diacyl-3-O-galactosyl-sn-glycerol(20:5(5Z,8Z,11Z,14Z,17Z)/16:4(6Z,9Z,12Z,15Z)) (MNXM1093381) + 2 an oxidized ferredoxin [iron-sulfur] cluster (MNXM178) + 2 H2O (WATER)
Not balanced or not checked.
Compounds:
- 1,2-Diacyl-3-O-galactosyl-sn-glycerol(20:5(5Z,8Z,11Z,14Z,17Z)/16:3(6Z,9Z,12Z)) (MNXM1093380; biggM:mgdg205n3163n4)
- a reduced ferredoxin [iron-sulfur] cluster (MNXM169; metacycM:Reduced-ferredoxins), Fe2S2*8, charge 1, SMILES [*][*][Fe+2]1([*][*])[S-2][Fe+3]([*][*])([*][*])[S-2]1
- O2 (MNXM735438; chebi:15379), O2, charge 0, SMILES O=O
- 1,2-Diacyl-3-O-galactosyl-sn-glycerol(20:5(5Z,8Z,11Z,14Z,17Z)/16:4(6Z,9Z,12Z,15Z)) (MNXM1093381; biggM:mgdg205n3164n1)
- an oxidized ferredoxin [iron-sulfur] cluster (MNXM178; metacycM:Oxidized-ferredoxins), Fe2S2*8, charge 2, SMILES [*][*][Fe+3]1([*][*])[S-2][Fe+3]([*][*])([*][*])[S-2]1
- H2O (WATER; mnx:WATER), H2O, charge 0, SMILES [H]O[H]

The same reaction in each source database:
- BiGG: 2 Oxidized ferredoxin + 2 H2O H2O + 1,2-Diacyl-3-O-galactosyl-sn-glycerol(20:5(5Z,8Z,11Z,14Z,17Z)/16:4(6Z,9Z,12Z,15Z)) = 2 Reduced ferredoxin + 2 H+ + O2 O2 + 1,2-Diacyl-3-O-galactosyl-sn-glycerol(20:5(5Z,8Z,11Z,14Z,17Z)/16:3(6Z,9Z,12Z))

Names: Delta-15 desaturase (20:5(5Z,8Z,11Z,14Z,17Z)/16:4(6Z,9Z,12Z,15Z))(MGDG sn-2)

Source identifiers: BiGG MGDGD15DS_EPA_HDTTE_sn2_h
MetaNetX MNXR159615
